Protein: STRAP (serine/threonine kinase receptor associated protein)
Species: Homo sapiens
Database: PhosphoSitePlus regulatory sites
Protein type: Adaptor/scaffold; RNA splicing; UBIQUITIN LIGASE; Ubiquitin ligase
UniProt: Q9Y3F4

Modified sites with a known effect (5):
- K147 acetylation: SGHTSGIkKALWCSE | domain WD40 | function: protein stabilization | process: transcription, induced | note: upregulation and stabilization of p53 as well as its targets | PMID 32527012
- K148 acetylation: GHTSGIKkALWCSED | domain WD40 | function: protein stabilization | process: transcription, induced | note: upregulation and stabilization of p53 as well as its targets | PMID 32527012
- K156 acetylation: ALWCSEDkQILSADD | domain WD40 | function: protein stabilization | process: transcription, induced | note: upregulation and stabilization of p53 as well as its targets | PMID 32527012
- T175 phosphorylation: LWDHATMtEVKSLNF | function: phosphorylation | process: apoptosis, altered | note: negatively regulates ASK1 phosphorylation and ASK1-mediated signaling | PMID 19880523
- S179 phosphorylation: ATMTEVKsLNFNMSV | function: phosphorylation | process: apoptosis, altered | note: negatively regulates ASK1 phosphorylation and ASK1-mediated signaling | PMID 19880523
